A compound

## Properties
Formula: C16H14O4
Exact mass: 270.0892
Mol weight: 270.28

## Reactions
S-Adenosyl-L-methionine + Isoliquiritigenin <=> S-Adenosyl-L-homocysteine + this compound (R07242, EC 2.1.1.154)

## Classification
Lipids > PK  Polyketides > PK12 Flavonoids > PK1212 Chalcones and dihydrochalcones
Phytochemical compounds > Flavonoids > Flavonoids > Chalcones

The compound described above: 2'-O-Methylisoliquiritigenin
KEGG compound C15531

## Cross-references
PubChem: 17396523
ChEBI: 519567
LIPIDMAPS: LMPK12120098
KNApSAcK: C00006927 C00038229
J-GLOBAL: J2.786.905J
